Pathway: L-histidine biosynthesis
Organism: Xylella fastidiosa (strain Temecula1 / ATCC 700964)

Class: Amino-acid biosynthesis

Sub-pathway: L-histidine from 5-phospho-alpha-D-ribose 1-diphosphate
Step 1 of 9: ATP phosphoribosyltransferase, gene hisG (PD_1268), UniProt Q87C28, EC 2.4.2.17
  1-(5-phospho-beta-D-ribosyl)-ATP + diphosphate = 5-phospho-alpha-D-ribose 1-diphosphate + ATP [RHEA:18473]
  Cofactors: Mg(2+)
  Regulation: Feedback inhibited by histidine.
  Location: Cytoplasm
  Function: Catalyzes the condensation of ATP and 5-phosphoribose 1-diphosphate to form N'-(5'-phosphoribosyl)-ATP (PR-ATP). Has a crucial role in the pathway because the rate of histidine biosynthesis seems to be controlled primarily by regulation of HisG enzymatic activity.
  Evidence for the pathway: by sequence model
Step 2 of 9: Histidine biosynthesis bifunctional protein HisIE, gene hisI (PD_1261), UniProt Q87C35, EC 3.5.4.19, 3.6.1.31
  1-(5-phospho-beta-D-ribosyl)-ATP + H2O = 1-(5-phospho-beta-D-ribosyl)-5'-AMP + diphosphate + H(+) [RHEA:22828]
  1-(5-phospho-beta-D-ribosyl)-5'-AMP + H2O = 1-(5-phospho-beta-D-ribosyl)-5-[(5-phospho-beta-D-ribosylamino)methylideneamino]imidazole-4-carboxamide [RHEA:20049]
  Location: Cytoplasm
Step 3 of 9: Histidine biosynthesis bifunctional protein HisIE, gene hisI (PD_1261), UniProt Q87C35, EC 3.5.4.19, 3.6.1.31
  1-(5-phospho-beta-D-ribosyl)-ATP + H2O = 1-(5-phospho-beta-D-ribosyl)-5'-AMP + diphosphate + H(+) [RHEA:22828]
  1-(5-phospho-beta-D-ribosyl)-5'-AMP + H2O = 1-(5-phospho-beta-D-ribosyl)-5-[(5-phospho-beta-D-ribosylamino)methylideneamino]imidazole-4-carboxamide [RHEA:20049]
  Location: Cytoplasm
Step 4 of 9: 1-(5-phosphoribosyl)-5-[(5-phosphoribosylamino)methylideneamino] imidazole-4-carboxamide isomerase, gene hisA (PD_1263), UniProt Q87C33, EC 5.3.1.16
  1-(5-phospho-beta-D-ribosyl)-5-[(5-phospho-beta-D-ribosylamino)methylideneamino]imidazole-4-carboxamide = 5-[(5-phospho-1-deoxy-D-ribulos-1-ylimino)methylamino]-1-(5-phospho-beta-D-ribosyl)imidazole-4-carboxamide [RHEA:15469]
  Location: Cytoplasm
  Evidence for the pathway: by sequence model
Step 5 of 9: Imidazole glycerol phosphate synthase subunit HisF, gene hisF (PD_1262), UniProt Q87C34, EC 4.3.2.10
  5-[(5-phospho-1-deoxy-D-ribulos-1-ylimino)methylamino]-1-(5-phospho-beta-D-ribosyl)imidazole-4-carboxamide + L-glutamine = D-erythro-1-(imidazol-4-yl)glycerol 3-phosphate + 5-amino-1-(5-phospho-beta-D-ribosyl)imidazole-4-carboxamide + L-glutamate + H(+) [RHEA:24793]
  Location: Cytoplasm
  Function: IGPS catalyzes the conversion of PRFAR and glutamine to IGP, AICAR and glutamate. The HisF subunit catalyzes the cyclization activity that produces IGP and AICAR from PRFAR using the ammonia provided by the HisH subunit.
  Evidence for the pathway: by sequence model
Step 5 of 9: Imidazole glycerol phosphate synthase subunit HisH, gene hisH (PD_1264), UniProt Q87C32, EC 4.3.2.10, 3.5.1.2
  5-[(5-phospho-1-deoxy-D-ribulos-1-ylimino)methylamino]-1-(5-phospho-beta-D-ribosyl)imidazole-4-carboxamide + L-glutamine = D-erythro-1-(imidazol-4-yl)glycerol 3-phosphate + 5-amino-1-(5-phospho-beta-D-ribosyl)imidazole-4-carboxamide + L-glutamate + H(+) [RHEA:24793]
  L-glutamine + H2O = L-glutamate + NH4(+) [RHEA:15889]
  Location: Cytoplasm
  Function: IGPS catalyzes the conversion of PRFAR and glutamine to IGP, AICAR and glutamate. The HisH subunit catalyzes the hydrolysis of glutamine to glutamate and ammonia as part of the synthesis of IGP and AICAR. The resulting ammonia molecule is channeled to the active site of HisF.
  Evidence for the pathway: by sequence model
Step 6 of 9: Histidine biosynthesis bifunctional protein HisB, gene hisB (PD_1265), UniProt Q87C31, EC 3.1.3.15, 4.2.1.19
  D-erythro-1-(imidazol-4-yl)glycerol 3-phosphate = 3-(imidazol-4-yl)-2-oxopropyl phosphate + H2O [RHEA:11040]
  L-histidinol phosphate + H2O = L-histidinol + phosphate [RHEA:14465]
  Cofactors: Mg(2+)
  Location: Cytoplasm
  Evidence for the pathway: by sequence model
Step 7 of 9: Histidinol-phosphate aminotransferase, gene hisC (PD_1266), UniProt Q87C30, EC 2.6.1.9
  L-histidinol phosphate + 2-oxoglutarate = 3-(imidazol-4-yl)-2-oxopropyl phosphate + L-glutamate [RHEA:23744]
  Cofactors: pyridoxal 5'-phosphate
Step 8 of 9: Histidine biosynthesis bifunctional protein HisB, gene hisB (PD_1265), UniProt Q87C31, EC 3.1.3.15, 4.2.1.19
  D-erythro-1-(imidazol-4-yl)glycerol 3-phosphate = 3-(imidazol-4-yl)-2-oxopropyl phosphate + H2O [RHEA:11040]
  L-histidinol phosphate + H2O = L-histidinol + phosphate [RHEA:14465]
  Cofactors: Mg(2+)
  Location: Cytoplasm
  Evidence for the pathway: by sequence model
Step 9 of 9: Histidinol dehydrogenase, gene hisD (PD_1267), UniProt Q87C29, EC 1.1.1.23
  L-histidinol + 2 NAD(+) + H2O = L-histidine + 2 NADH + 3 H(+) [RHEA:20641]
  Cofactors: Zn(2+)
  Function: Catalyzes the sequential NAD-dependent oxidations of L-histidinol to L-histidinaldehyde and then to L-histidine.
  Evidence for the pathway: by sequence model
